Relations of Homo sapiens LINC02614 in Comparative Toxicogenomics Database, through Pathway Commons

LINC02614 is affected by benzo[e]pyrene [PMID 30157460]; methapyrilene [PMID 30157460]; sodium arsenite [PMID 34032870].